# Mycn (Mycn proto-oncogene, bHLH transcription factor)

Organism: Mus musculus
Source: TRRUST v2
Content: regulatory links found by sentence-based text mining and checked by hand

Activated targets (4):
- Hdac2 (histone deacetylase 2): PMID 20697349
- Igfbp2 (insulin-like growth factor binding protein 2): PMID 10383152
- Nrgn (neurogranin): PMID 21068393
- Ptdss1 (phosphatidylserine synthase 1): PMID 21068393

Repressed targets (2):
- Igfbp6 (insulin-like growth factor binding protein 6): PMID 10383152
- Ndrg1 (N-myc downstream regulated gene 1): PMID 10381566

Targets, direction not stated (3):
- Acp5 (acid phosphatase 5, tartrate resistant): PMID 12211441
- Otx2 (orthodenticle homeobox 2): PMID 26160903
- Smad4 (SMAD family member 4): PMID 17585069
